A mathematical model

Compartments: default_compartment (size 1e-18); geometry (size 9.9997e-16)

Species
- LacZ_slash_Protein [geometry]: initial 0
- LacZ_slash_RBS [geometry]: initial 0
- LacZ_slash_RibRBS [geometry]: initial 0
- LacZ_slash_elRIB [geometry]: initial 0
- LacZ_slash_P_RNAP [geometry]: initial 0
- LacZ_slash_P [geometry]: initial 0.00166672
- LacZ_slash_ElRNAP [geometry]: initial 0
- LacZ_slash_TrRNAP [geometry]: initial 0
- LacZ_slash_Ribosome [geometry]: initial 0.583353; fixed. Ribosome pool The language in the paper is a little ambiguous, but from simulation it turns out that they assume that the number of free ribosomes is held fixed at 350. In other buffered.
- LacZ_slash_AAs [geometry]: initial 0; fixed
- LacZ_slash_RNAP [geometry]: initial 0.0583353; fixed. RNA Polymerase. Kierzek et al assume mean 35 and delta = 3.5 molecules. Turns out they assume that this buffered.
- LacZ_slash_nucleotides [geometry]: initial 0; fixed

Reactions
1. LacZ_slash_Ribosome_binding: LacZ_slash_RBS [geometry] + LacZ_slash_Ribosome [geometry] <=> LacZ_slash_RibRBS [geometry]
   rate = kf * LacZ_slash_RBS * LacZ_slash_Ribosome - kb * LacZ_slash_RibRBS
   with kf = 9.99893e-14 litre^2 10^-6 mole^-1 second^-1, kb = 2.24992e-15 litre second^-1
   Equations 5 and 6 from Kierzek et al. Association rate set to order of magnitude of diffusion-limited aggregation. Dissociation rate set to reproduce translation frequency.
2. LacZ_slash_Prot_elongation: LacZ_slash_elRIB [geometry] <=> LacZ_slash_Ribosome [geometry] + LacZ_slash_Protein [geometry]
   rate = kf * LacZ_slash_elRIB - kb * LacZ_slash_Ribosome * LacZ_slash_Protein
   with kf = 1.49995e-17 litre second^-1, kb = 0 litre^2 10^-6 mole^-1 second^-1
   Equation 9 from Kierzek et al. They say that this step should be RibRBS-> Protein, but based on text and the logic of the synthesis, it should really be ElRIB, the Ribosome elongating protein chain, that should give rise to the protein. The calculation is: ribosome moves at 15 AAs /sec. The protein is 1024 AAs long. So protein is formed 0.015/sec.
3. LacZ_slash_Prot_degradation: LacZ_slash_Protein [geometry] <=> LacZ_slash_AAs [geometry]
   rate = kf * LacZ_slash_Protein - kb * LacZ_slash_AAs
   with kf = 6.41979e-20 litre second^-1, kb = 0 litre second^-1
   Equation 10 from Kierzek et al. Assume a half-life of 3 hours for beta-galactosidase in E coli, from Berquist and Truman 1978 Mol. Cell. Genet. 164, 105-108.
4. LacZ_slash_RNAPol_binding: LacZ_slash_P [geometry] + LacZ_slash_RNAP [geometry] <=> LacZ_slash_P_RNAP [geometry]
   rate = kf * LacZ_slash_P * LacZ_slash_RNAP - kb * LacZ_slash_P_RNAP
   with kf = 9.99893e-14 litre^2 10^-6 mole^-1 second^-1, kb = 9.99967e-15 litre second^-1
   Equations 1 and 2 from Kierzek et al. Reversible RNA binding.
5. LacZ_slash_RNASynthesis: LacZ_slash_TrRNAP [geometry] <=> LacZ_slash_P [geometry] + LacZ_slash_RBS [geometry] + LacZ_slash_ElRNAP [geometry] + LacZ_slash_RNAP [geometry]
   rate = kf * LacZ_slash_TrRNAP - kb * LacZ_slash_P * LacZ_slash_RBS * LacZ_slash_ElRNAP * LacZ_slash_RNAP
   with kf = 9.99967e-16 litre second^-1, kb = 0 litre^4 10^-6 mole^-3 second^-1
   Equation 4 from Kierzek et al. They say: To clear the promoter region, active RNA polymerase must move 30 to 60 nucleotides (ref Record et al 1996 E coli and Salmonella 2nd ed pp 792-821 ASM Press, Washington DC) Since rate of polymerase movement is about 40 nucleotides/sec, this step takes about 1 sec. The length of the mRNA chain that is synthesized during this time corresponds roughly to the length of the leader region containing the ribosome binding site (RBS). Therefore the synthesis of the RBS and promotor clearance occur at approximately the same rate of 1 per sec. .... Therefore we modeled these two processes by the single first order reaction with a rate constant of 1 sec.
6. LacZ_slash_RBS_degradation: LacZ_slash_RBS [geometry] <=> LacZ_slash_nucleotides [geometry]
   rate = kf * LacZ_slash_RBS - kb * LacZ_slash_nucleotides
   with kf = 2.9999e-16 litre second^-1, kb = 0 litre second^-1
   Equation 8 from Kierzek et al, set equal to transcription initiaton frequency. This is the decay rate of RBS.
7. LacZ_slash_Clearance: LacZ_slash_RibRBS [geometry] <=> LacZ_slash_elRIB [geometry] + LacZ_slash_RBS [geometry]
   rate = kf * LacZ_slash_RibRBS - kb * LacZ_slash_elRIB * LacZ_slash_RBS
   with kf = 4.99983e-16 litre second^-1, kb = 0 litre^2 10^-6 mole^-1 second^-1
   Equation 7 from Kierzek et al. Based on Draper , DE 1996 E coli and Salmonella 2nd Ed pp 902-908 ASM Press, Washington DC. This is the rate at which the RBS cleared.
8. LacZ_slash_Isomerization: LacZ_slash_P_RNAP [geometry] <=> LacZ_slash_TrRNAP [geometry]
   rate = kf * LacZ_slash_P_RNAP - kb * LacZ_slash_TrRNAP
   with kf = 9.99967e-16 litre second^-1, kb = 0 litre second^-1
   Equation 3 from Kierzek et al. Isomerization of closed binary complex to open complex.
9. LacZ_slash_mRNA_degradation: LacZ_slash_ElRNAP [geometry] <=> LacZ_slash_nucleotides [geometry]
   rate = kf * LacZ_slash_ElRNAP - kb * LacZ_slash_nucleotides
   with kf = 2.9999e-16 litre second^-1, kb = 0 litre second^-1
   Also equation 8 from Kierzek et al. Since RBS is assumed to be the rate-limiting part of the protein synthesis, we don\'t really need to worry about the fate of the ElRNAP. For balance we degrade it at the same rate as the RBS.

This is Kierzek2001_LacZ (BioModels MODEL4821294342).

Publication: PMID 11062240